On/off switches of the mitochondrial uncoupling proteins
The on/off switches of the mitochondrial uncoupling proteins. Vian Azzu, et al. Trends Biochem Sci. ;35(5):298-307. PMC3640847, F3a

Uncoupling proteins are likely to be controlled at multiple levels, such as transcription, translocation, ligand activation or inhibition and protein turnover. (a) (i) During adaptive thermogenesis in BAT, UCP1 synthesis is stimulated by transcription factors of the PKA and MAPK pathways. (ii) These pathways also induce lipolysis, which generates fatty acid (FA) ligands that activate UCP-mediated proton leak. (iii) Stimulation of β3-AR and insulin receptors also inhibit UCP1 and whole mitochondrial degradation by autophagic pathways. (b) UCP2 synthesis is regulated at the (i) transcriptional and (ii) translational levels. (iii) Protein activity can be further regulated by acute activators such as FA and HNE. (iv) Protein deactivation can occur by ligand inhibition and by rapid turnover of protein UCP2, probably by the ubiquitin proteasome system. (c) (i) UCP3 synthesis is regulated at the transcriptional level by starvation and muscle transcription factors. (ii) Protein activity can be further regulated by functional ligands, such as FA and HNE. The mechanism of protein deactivation can occur by ligand inhibition. In (b) and (c), UCP2 and UCP3 turnover can also theoretically occur as the result of mitochondrial turnover via the lysosomal pathway, although this pathway is slow compared with the likely degradation via the proteasomal pathway. Abbreviations: ATF, activating transcription factor; CREB, cAMP response element binding; IR, insulin receptor; NE, norepinephrine; Δ ψ, mitochondrial membrane potential; C/EBPβ, CCAAT-enhancer-binding protein-β; FA, fatty acid; HNF, hepatic nuclear factor; IL-1β, interleukin-1β; PPAR, peroxisome proliferator-activated receptor; SREBP-1c, sterol regulatory element binding protein-1c; MyoD, myogenic regulatory factor family protein.

Possible Homo sapiens genes, matched automatically to the figure's text: MAPK13, MAPK11, PRKACB, ATF2, MAPK10, MAPK8, PPARA, MAPK9, CMTR2, MAPK12, PRKACA, ATF1, PRKACG, CREB3L3, MAPK14, CREB1, CREM, MAPK3, CREB3, CREB3L1, CREB5, CREB3L2, UCP1, BAAT, PRKAR1A, PPARD, MAPK1, PPARG, PRKAR2A, PRKAR1B, CREB3L4, PRKAR2B, PPARGC1A
